Organism: Saccharomyces cerevisiae S288C
Source: Saccharomyces Genome Database

Activated targets (9):
- MAF1 (YDR005C), RNA polymerase III-inhibiting protein MAF1: Western blot, cellular response to glucose starvation
- SLF1 (YDR515W), Slf1p: Western blot, cellular response to glucose starvation
- PAB1 (YER165W), polyadenylate-binding protein: Western blot, cellular response to glucose starvation
- SBP1 (YHL034C), Sbp1p: Western blot, cellular response to glucose starvation
- KSP1 (YHR082C), putative serine/threonine protein kinase KSP1: Western blot, cellular response to glucose starvation
- EAP1 (YKL204W), Eap1p: Western blot, cellular response to glucose starvation
- NAB6 (YML117W), Nab6p: Western blot, cellular response to glucose starvation
- PUB1 (YNL016W), Pub1p: Western blot, cellular response to glucose starvation
- BRE5 (YNR051C), Bre5p: Western blot, cellular response to glucose starvation

Repressed targets (2):
- SSN2 (YDR443C), Ssn2p: Western blot, cellular response to hydrogen peroxide
- MIG1 (YGL035C), transcription factor MIG1: green fluorescent protein fusion protein localization, cellular response to glucose starvation; Western blot, cellular response to glucose starvation

Targets with no stated sign (1):
- SCH9 (YHR205W), serine/threonine protein kinase SCH9: Western blot, cellular response to glucose starvation

Regulator: SNF1
Regulator gene: YDR477W, AMP-activated serine/threonine-protein kinase catalytic subunit SNF1
